Multiple Molecular Mechanisms to Overcome Multidrug Resistance in Cancer by Natural Secondary Metabolites
Multiple Molecular Mechanisms to Overcome Multidrug Resistance in Cancer by Natural Secondary Metabolites. Mahmoud Zaki El-Readi, et al. Front Pharmacol. 2021;12:658513. PMC8176113, F1

Main pathways leading to SM modified from Wink (2010). The non-mevalonate pathway or 2-C-methyl-D-erythritol 4-phosphate/1-deoxy-D-xylulose 5-phosphate pathway (MEP/DXP pathway) of isoprenoid biosynthesis is an alternative metabolic pathway leading to the formation of isopentenyl pyrophosphate (IPP) and dimethylallyl pyrophosphate (DMAPP) and finally terpenes.
